Activating Wnt and inhibiting Hippo pathway by cytosolic PWP1
PWP1 Promotes the Malignant Phenotypes of Lung Cancer Cells by Interacting with DVL2 and Merlin. Lai Wei, et al. Onco Targets Ther. 2020;13:10025-10037. PMC7553635, F6

Schematic diagram of activating Wnt and inhibiting Hippo pathway by cytosolic PWP1.

Text mining of the figure suggests these Homo sapiens genes: PWP1, DVL2, MST1, CTNNB1, LATS1, TCF4, CCND1, MMP7
